Srrm1 (MGI:MGI:1858303)
Organism: Mus musculus
Type: Gene Ontology causal activity model

Annotated activities:
- Srrm1 acts causally upstream of or within mRNA splicing, via spliceosome [PMID 9531537]
- Srrm1 acts causally upstream of or within RNA splicing, via transesterification reactions [PMID 9531537]
- Srrm1 has not RNA binding [PMID 9531537]
Other statements:
- Srrm1 (located in nuclear matrix) [PMID 9531537]
- Srrm1 (part of spliceosomal complex) [PMID 11555636]